Pathway: N-acetylneuraminate degradation
Organism: Vibrio parahaemolyticus serotype O3:K6 (strain RIMD 2210633)

Class: Amino-sugar metabolism

Sub-pathway: D-fructose 6-phosphate from N-acetylneuraminate
Step 5 of 5: Glucosamine-6-phosphate deaminase, gene nagB (VPA0038), UniProt Q87K60, EC 3.5.99.6
  alpha-D-glucosamine 6-phosphate + H2O = beta-D-fructose 6-phosphate + NH4(+) [RHEA:12172]
  Regulation: Allosterically activated by N-acetylglucosamine 6-phosphate (GlcNAc6P).
  Function: Catalyzes the reversible isomerization-deamination of glucosamine 6-phosphate (GlcN6P) to form fructose 6-phosphate (Fru6P) and ammonium ion.
  Evidence for the pathway: by sequence model
